CLIC1: innate immunity interactions
Curated in InnateDB. Organism: Homo sapiens.

GRK5 physically associates with CLIC1 (physical association). pull down, epithelial cell, breast adenocarcinoma cell line, PMID 22952844